PspF regulon
Desulfovibrio desulfuricans G20, RegPrecise 3

Biological process: Phage shock response
Effector: PspA regulatory protein
Regulator family: Fis
Regulator locus tag: Dde_3227
Regulog: PspF - Desulfovibrionales
Regulator type: Transcription factor
Regulation mode: activator
Size: 3 genes in 1 operons
Method: comparative genomics reconstruction; positions are relative to the first gene's start codon

Regulated operons:
- pspA-pspB-pspC. Sites: CATGGTTTTTTATGCCATA at -171 (score 5.2); TATGGTTTAAATTGCTACT at -151 (score 5); AATGGTTTTGTATACCACA at -131 (score 5.2). Genes: pspA (Dde_3226): phage shock protein A; pspB (Dde_3225): phage shock protein B; pspC (Dde_3224): phage shock protein C.
